Pathway figure: Next-generation selective estrogen receptor degraders and other novel endocrine therapies for management of metastatic hormone receptor-positive breast cancer: current and emerging role
Paper: Next-generation selective estrogen receptor degraders and other novel endocrine therapies for management of metastatic hormone receptor-positive breast cancer: current and emerging role. Maxwell R. Lloyd, et al. Ther Adv Med Oncol. 2022;14:17588359221113694. PMC9340905, F1
Candidate Homo sapiens genes, from OCR of the figure and alias matching: ESR1, ENG, CCND1, EGFR, MTOR, CDK6, CDK4

Caption: Drivers of ET resistance can be broadly subdivided into two categories of (i) ER-dependent and (ii) ER-independent mechanisms. (a) Ligand binding domain Estrogen Receptor 1 (ESR1) mutations mediate ligand-independent ER signaling and promote ET resistance via constitutive ER activity, upregulated coactivator binding, and stability against proteolytic degradation; ER remains a viable therapeutic target in these tumors. ER-independent resistance may be mediated by several mechanisms including mutations or amplifications in growth factor-driven RTKs (HER2, EGFR, and FGFR), alterations in MAPK pathway components including KRAS, BRAF, MAP2K1, and NF1, and upregulation in PI3K/AKT pathway signaling, though notably, PIK3CA and AKT mutations have not been shown to provoke resistance in the clinical setting. These alterations serve to upregulate mitogenic and survival signaling and promote cell cycle progression and drug resistance. (b) At the cellular level, depicted are select pathways implicated in response and resistance to ET in ESR1-mut and ESR1-wt metastatic breast cancer. Note, while ER-dependent and ER-independent pathways are largely depicted separately for conceptualization, there is considerable intracellular crosstalk between these pathways. Purple factors are involved in estrogen-dependent signaling. Green factors facilitate estrogen-independent, ER-mediated signaling. Red, orange, and pink factors engage in ER crosstalk, and dysregulation in mitogenic signaling pathway components can contribute to ER-independent tumor growth and SERD resistance.AKT, protein kinase B; CDK, cyclin-dependent kinase; CoA, coactivator; EGFR, epidermal growth factor receptor; ER, estrogen receptor; ERE, estrogen response element; ERK, extracellular signal-regulated kinase; ESR1-mut, ESR1 mutant; ESR1-wt, ESR1 wild-type; ET, endocrine therapy; FGFR, fibroblast growth factor receptor; GF RTK, growth factor-driven receptor tyrosine kinase; HER2, human epidermal growth factor receptor 2; MAPK, mitogen-activated protein kinase; MEK, meiotic chromosome-axis-associated kinase; mTOR, mammalian target of rapamycin; p, phosphate; PI3K, phosphoinositide 3-kinase; Rb, retinoblastoma; SERD, selective estrogen receptor degrader.
